Automatic matches of the figure's words to Homo sapiens gene names (unchecked): KLHL27, CIT, MAL

Caption: TBB through the non-mevalonate pathway and gene annotation in T. fusca.
Paper: Proteomics-based metabolic modeling and characterization of the cellulolytic bacterium Thermobifida fusca. Niti Vanee, et al. BMC Syst Biol. 2014;8:86-86. PMC4236713, F8
Pathway figure: TBB through the non-mevalonate pathway and gene annotation in T
